EC 3.2.1.100: mannan 1,4-mannobiosidase

Reaction catalysed:
- Hydrolysis of (1->4)-beta-D-mannosidic linkages in (1->4)-beta-D-mannans, to remove successive mannobiose residues from the non-reducing chain ends
Other names: exo-1,4-beta-mannobiohydrolase; mannan 1,4-beta-mannobiosidase
Class: Hydrolases (EC 3.-.-.-) > Glycosylases (EC 3.2.-.-) > Glycosidases, i.e. enzymes hydrolyzing O- and S-glycosyl compounds (EC 3.2.1.-)
